Pathway: (S)-allantoin degradation
Organism: Shigella boydii serotype 4 (strain Sb227)

Class: Nitrogen metabolism

Member: Ureidoglycolate lyase, gene allA (SBO_0409), UniProt Q324Z1, EC 4.3.2.3
  (S)-ureidoglycolate = urea + glyoxylate [RHEA:11304]
  Cofactors: Ni(2+)
  Function: Catalyzes the catabolism of the allantoin degradation intermediate (S)-ureidoglycolate, generating urea and glyoxylate. Involved in the anaerobic utilization of allantoin as sole nitrogen source. Reinforces the induction of genes involved in the degradation of allantoin and glyoxylate by producing glyoxylate.
  Evidence for the pathway: by sequence model
